A lipid-related gene of Mus musculus (LIPID MAPS Proteome Database).

GO function: arachidonate-CoA ligase activity (IEA); long-chain fatty acid-CoA ligase activity (IDA); very long-chain fatty acid-CoA ligase activity (IEA)
GO process: dendritic spine development (IEA); embryonic process involved in female pregnancy (IMP); fatty acid transport (IEA); lipid biosynthetic process (IEA); long-chain fatty acid metabolic process (IDA); negative regulation of prostaglandin secretion (IEA); neuron differentiation (IMP); positive regulation of cell growth (IEA); regulation of fatty acid metabolic process (TAS); response to interleukin-15 (IEA); response to nutrient (IEA); triglyceride metabolic process (IEA)
GO component: endoplasmic reticulum (IEA); extracellular vesicular exosome (IEA); lipid particle (IEA); mitochondrial membrane (IEA); mitochondrion (IDA); neuronal cell body (IEA); peroxisome (IEA)
Domains: AMP-binding, conserved site; AMP-dependent synthetase/ligase

Together, these records describe Acsl4, acyl-CoA synthetase long-chain family member 4 (Mus musculus).